Patulin biosynthesis: steps and enzymes across species

Class: Mycotoxin biosynthesis. Curated in 3 organisms.

Members:
- 6-methylsalicylic acid synthase (EC 2.3.1.165), 2 proteins: 3 malonyl-CoA + acetyl-CoA + NADPH + 3 H(+) = 6-methylsalicylate + 3 CO2 + NADP(+) + 4 CoA + H2O
- Acetate transporter protein patA, 2 proteins
- Carboxylesterase patB (EC 3.1.1.1), 2 proteins: a carboxylic ester + H2O = an alcohol + a carboxylate + H(+)
- Alcohol dehydrogenase patD (EC 1.1.1.-), 2 proteins: neopatulin + NADPH + H(+) = (E)-ascladiol + NADP(+)
- Patulin synthase (EC 1.1.-.-), 2 proteins: (E)-ascladiol + A = patulin + AH2
- 6-methylsalicylic acid decarboxylase (EC 4.1.1.52), 2 proteins: 6-methylsalicylate + H(+) = 3-methylphenol + CO2
- Cytochrome P450 monooxygenase patH (EC 1.-.-.-), 2 proteins: 3-methylphenol + reduced [NADPH--hemoprotein reductase] + O2 = 3-hydroxybenzyl alcohol + oxidized [NADPH--hemoprotein reductase] + H2O + H(+)
- Cytochrome P450 monooxygenase patI (EC 1.-.-.-), 2 proteins: 3-hydroxybenzyl alcohol + reduced [NADPH--hemoprotein reductase] + O2 = gentisyl alcohol + oxidized [NADPH--hemoprotein reductase] + H2O + H(+)
- Probable oxidoreductase patJ (EC 1.-.-.-), 2 proteins
- Isoepoxydon dehydrogenase patN (EC 1.1.1.-), 2 proteins: isoepoxydon + NADP(+) = phyllostine + NADPH + H(+)
- FAD-linked oxidoreductase patO (EC 1.-.-.-), 2 proteins
- Patulin synthesis protein F (EC 1.-.-.-), 1 protein: phyllostine = neopatulin
- 6-methylcalicylic acide synthase (EC 2.3.1.165), 1 protein: 3 malonyl-CoA + acetyl-CoA + NADPH + 3 H(+) = 6-methylsalicylate + 3 CO2 + NADP(+) + 4 CoA + H2O
- Patulin biosynthesis cluster protein F (EC 1.-.-.-), 1 protein: phyllostine = neopatulin
- Patulin cluster transcription factor patL, 1 protein
- ABC transporter patM, 1 protein
